tetrahydropteridine recycling in an organism that the file does not name
Subsystem of OptFlux repository model iCyn731, a genome-scale metabolic model of an organism that the file does not name. It holds 2 reactions and 1 gene.
The model file names no subsystems; reactions are grouped by the subsystem or pathway that their identifiers have in BiGG, VMH, KEGG or MetaCyc, so a group may be only a fragment of its pathway.

1. 5,6,7,8-tetrahydropteridine:NADPH+ oxidoreductase (rxn05088), EC 1.5.1.34
   NADP + Tetrahydropteridine => H+ + NADPH + Dihydropteridine  (cytosol)
   Genes: Cyan7425_4445

2. 5,6,7,8-tetrahydropteridine:NADH+ oxidoreductase (rxn05087), EC 1.5.1.34
   NAD + Tetrahydropteridine => NADH + H+ + Dihydropteridine  (cytosol)
   Genes: Cyan7425_4445